C2b-C2b:*-*:C2y+C6a-C2y+C6a; C2y-C2y:*-*:C2b+C2x+O7x-C2b+C2x+O7x
KEGG reaction class RC01180 (atom-type changes at the reaction centre, the different atoms and the matched atoms)

## Substrate-product pairs
  cis-2-Chloro-4-carboxymethylenebut-2-en-1,4-olide / trans-2-Chloro-4-carboxymethylenebut-2-en-1,4-olide

## Reactions
  cis-2-Chloro-4-carboxymethylenebut-2-en-1,4-olide <=> trans-2-Chloro-4-carboxymethylenebut-2-en-1,4-olide (R04576)

## Pathways
  Chlorocyclohexane and chlorobenzene degradation (rn00361)
  Metabolic pathways (rn01100)
  Microbial metabolism in diverse environments (rn01120)
